ISL1: pathway-derived functional interactions
Reactome functional interaction network. Organism: Homo sapiens.

- ISL1 is acted on by [expression control] NFKB1, TCF12.
- ISL1 is functionally linked, without direction, to [same complex, same reaction, shared input] GATA4.
- ISL1 is functionally linked, without direction, to [same complex, shared input] GATA6, NKX2-5, TBX20.
- ISL1 is functionally linked, without direction, to [same complex] LDB1, LHX3, LHX4.
- ISL1 is functionally linked, without direction, to [same reaction] PAX6, SMYD1.